Automatic matches of the figure's words to Homo sapiens gene names (unchecked): GSDMD, NEK7, AIM2, NLRP3, RHO

Caption: Caspase‐1–dependent and independent pyroptotic pathway. In caspase‐1–dependent pyroptosis pathway, the cells activate their respective inflammasome (including NLRP3, AIM2 or pyrin) through the action of pathogen‐associated molecular patterns (PAMPs) and danger‐associated molecular patterns (DAMPs), under the stimulation of hyperlipidaemia, hyperglycaemia and inflammation; NLRP3 oligomerizes and recruits ASC and pro–caspase‐1, triggering the activation of caspase‐1 and the maturation and secretion of pro‐inflammatory cytokines such as IL‐1β and IL‐18. GSDMD‐N formed by inflammatory caspase cleavage then mediates cell membrane pore formation, and promotes inflammatory factor release, cell swelling and pyroptosis. In caspase‐1–independent pyroptosis pathway, Gram‐negative bacterial cell wall component LPS activates caspase‐4/5/11 pathway to mediate cell pyroptosis
Paper: Role of pyroptosis in cardiovascular disease. Zeng Zhaolin, et al. Cell Prolif. 2019 Mar;52(2):e12563. PMC6496801, F1
Pathway figure: Caspase‐1–dependent and independent pyroptotic pathway
